Dieldrin
Ctenocephalides felis, Comparative Toxicogenomics Database, MeSH D004026

Dieldrin results in decreased activity of protein alternative form:
- RDL (PMID 24365472)
